Data on one enzyme class from the literature (BRENDA) (part 2 of 9)
Reaction: (S)-dihydroorotate + a quinone = Orotate + a quinol

Substrates and products (continued):
- dihydroorotate + decylubiquinone -> orotate + reduced decylubiquinone; Arabidopsis thaliana, Drosophila melanogaster, Candida albicans [Ullrich 2002, Loffler 2002, Zameitat 2006]
- dihydroorotate + menadione -> orotate + reduced menadione (39% of the rate with decylubiquinone); Drosophila melanogaster [Loffler 2002]
- dihydroorotate + menadione -> orotate + reduced menadione (82% the rate of decylubiquinone, wild-type, 78% the rate of decylubiquinone, DELTA1-75 mutant); Arabidopsis thaliana [Ullrich 2002]
- dihydroorotate + O2 -> orotate + H2O2; Plasmodium falciparum [Malmquist 2008]
- dihydroorotate + potassium hexacyanoferrate(III) -> orotate + reduced potassium hexacyanoferrate(III); Candida albicans [Zameitat 2006]
- dihydroorotate + ubiquinone 30 -> orotate + reduced ubiquinone 30; Candida albicans [Zameitat 2006]
- dihydroorotate + ubiquinone 50 -> orotate + reduced ubiquinone 50; Candida albicans [Zameitat 2006]
- dihydroorotate + ubiquinone-0 -> orotate + reduced ubiquinone-0 (80% of the rate with decylubiquinone); Drosophila melanogaster [Loffler 2002]
- dihydroorotate + ubiquinone-10 -> orotate + reduced ubiquinone-10 (59% of the rate with decylubiquinone); Drosophila melanogaster [Loffler 2002]
- dihydroorotate + ubiquinone-50 -> orotate + reduced ubiquinone-50 (83% the rate of decylubiquinone, wild-type, 76% the rate of decylubiquinone, DELTA1-75 mutant); Arabidopsis thaliana [Ullrich 2002]
- ethyl-dihydroorotate + acceptor -> ethyl-orotate + reduced acceptor; Bos taurus [Hines 1986]
- L-dihydroorotate + 2,6-dichloroindophenol -> orotate + ?; Plasmodium falciparum [Baldwin 2005]
- L-dihydroorotate + 2,6-dichlorophenolindophenol -> orotate + reduced 2,6-dichlorophenolindophenol; Escherichia coli [Bjoernberg 1999, Shi 2004]
- L-dihydroorotate + 2,6-dihydrophenolindophenol <=> orotate + reduced 2,6-dihydrophenolindophenol; Rattus norvegicus [Forman 1978]
- L-dihydroorotate + decylubiquinone -> orotate + ?; Plasmodium falciparum [Baldwin 2005]
- L-dihydroorotate + decylubiquinone -> orotate + reduced decylubiquinone; Homo sapiens, Plasmodium falciparum [Bader 1998, Knecht 1996, Baldwin 2002, Heikkilä 2007]
- L-dihydroorotate + FMN -> orotate + FMNH2 (DHODH catalyzes the FMN-dependent oxidation of dihydroorotate to produce orotic acid. Two separate half reactions are required to complete the catalytic cycle: 1. oxidation of dihydroorotate driven by the reduction of FMN and, 2. reoxidation of FMNH2 to regenerate the active enzyme); Homo sapiens, Plasmodium falciparum [Phillips 2010]
- L-dihydroorotate + ubiquinone-0 -> orotate + reduced ubiquinone-0; Plasmodium falciparum [Baldwin 2002]
- L-dihydroorotate + ubiquinone-4 -> orotate + reduced ubiquinone-4; Plasmodium falciparum [Baldwin 2002]
- L-dihydroorotate + ubiquinone-6 -> orotate + reduced ubiquinone-6; Homo sapiens, Plasmodium falciparum, Bos taurus [Davis 1997, Krungkrai 1995, Hines 1986, Hines 1989, Baldwin 2002]
- L-dihydroorotate + vitamin K3 -> orotate + reduced vitamin K3; Plasmodium falciparum [Baldwin 2002]
- methyl-dihydroorotate + acceptor -> methyl-orotate + reduced acceptor; Bos taurus [Hines 1986, Hines 1989]
- methyl-S-dihydroorotate + 2,6-dichlorophenolindophenol <=> methylorotate + reduced 2,6-dichlorophenolindophenol; Bos taurus [Hines 1986]
- tert-butyl-dihydroorotate + acceptor -> tert-butyl-orotate + reduced acceptor; Bos taurus [Hines 1986]

Cofactors:
- does not contain a flavin cofactor; Homo sapiens [Copeland 1995]
- enzyme does not contain FAD, FMN, covalently bound flavin or ubiquinone; Rattus norvegicus [Forman 1978]
- flavin-containing; Escherichia coli [Rowland 2000]
- flavoenzyme, 0.6-1.2 mol flavin per mol protein; Mus musculus, Homo sapiens, Rattus norvegicus [Ullrich 2001]
- 2-methyl-1,4-naphthoquinone (little catalytic efficiency, N-terminally truncated protein); Plasmodium falciparum [Baldwin 2002]
- decylubiquinone; Homo sapiens [Petrovic 2020]
- flavin; Rattus norvegicus, Escherichia coli, Homo sapiens, Candida albicans [Bader 1998, Knecht 1997, Fagan 2006, Zameitat 2006, Small 2006]
- flavin (0.8-1.1 mol per mol of protein); Arabidopsis thaliana [Ullrich 2002]
- flavin (enzyme contains flavin); Escherichia coli [Karibian 1978]
- FMN; Escherichia coli, Lactococcus lactis, Enterococcus faecalis, Bos taurus, Trypanosoma cruzi, Homo sapiens [Bjoernberg 1999, Palfey 2001, Marcinkeviciene 2000, Hines 1989, Takashima 2002, Fagan 2009, Hail 2010, Zhu 2015]
- FMN (0.5-0.8 mol/mol); Homo sapiens [Bader 1998]
- FMN (0.8-1.1 mol/mol); Rattus norvegicus [Bader 1998]
- FMN (0.9 molar equivalents, N-terminally truncated protein); Plasmodium falciparum [Baldwin 2002]
- FMN (1 mol of FMN per 120000 g of active enzyme); Neurospora crassa [Miller 1978]
- FMN (Lys100 and Lys225 enhance the structural stability of the active site by hydrogen bonding to the FMN cofactor); Homo sapiens [Small 2006]
- FMN (class 2 mitochondrial enzyme); Homo sapiens, Plasmodium falciparum [Phillips 2010]
- FMN (dependent on); Plasmodium falciparum [Ojha 2010, Stocks 2014]
- FMN (does not contain FMN); Rattus norvegicus [Forman 1978]
- FMN (flavoprotein); Enterococcus faecalis [Marcinkeviciene 2000]
- FMN (tightly bound); Homo sapiens [Liu 2000]
- NAD+; Toxoplasma gondii [Hegewald 2013]
- ubiquinone (the mitochondrial enzyme requires oxidized ubiquinone, CoQ); Plasmodium falciparum [Phillips 2010]
- ubiquinone-0 (little catalytic efficiency, N-terminally truncated protein); Plasmodium falciparum [Baldwin 2002]
- Ubiquinone-10 (CoQD, efficient, N-terminally truncated protein); Plasmodium falciparum [Baldwin 2002]
- ubiquinone-4 (efficient, N-terminally truncated protein); Plasmodium falciparum [Baldwin 2002]
- ubiquinone-8 (efficient, N-terminally truncated protein); Plasmodium falciparum [Baldwin 2002]

Metals and ions:
- Iron (1.4 mol of ferric iron per 120000 g of active enzyme); Neurospora crassa [Miller 1978]
- Iron (iron-sulfur center); Bos taurus [Hines 1989]
- Iron (iron-zinc protein); Rattus norvegicus [Forman 1978]
- Zinc (iron-zinc protein); Rattus norvegicus [Forman 1978]

Activators (+):
- activity of the bc1 complex is essential for providing oxidized ubiqinone to DHODH for the formation of pyrimidines; Plasmodium falciparum [Phillips 2010]
- 2-(4-biphenylylcarbamoyl)-2-benzoic acid (i.e. MD 129, 0.5 mM, 103% of initial activity); Phytophthora infestans [Garavito 2019]
- alloxan (0.5 mM, 112% of initial activity); Phytophthora infestans [Garavito 2019]
- atovaquone (0.5 mM, 127% of initial activity); Phytophthora infestans [Garavito 2019]
- NSC 277965 (0.5 mM, 130% of initial activity); Solanum tuberosum [Garavito 2019]
- NSC 71097 (0.5 mM, 129% of initial activity); Phytophthora infestans [Garavito 2019]
- oxygen (seems to promote very low DHODH activity); Candida albicans [Zameitat 2006]

Inhibitors (-):
- DHODH-specific inhibitors with low nanomolar binding affinities bind in the N-terminal hydrophobic channel of dihydroorotate dehydrogenase, the presumed site of ubiquinone binding during oxidation of dihydroorotate to orotate; Homo sapiens, Plasmodium falciparum [Heikkilä 2007]
- competitive nature of small molecule inhibitors toward the putative ubiquinone binding site; Homo sapiens [Baumgartner 2006]
- development and evaluation of triazolopyrimidine-based DHODH inhibitors, overview. Detailed quantitative structure-activity relationship study and molecular docking studies, the 2-methyltriazolopyrimidine ring interacts with some polar and some nonpolar amino acids whereas the substituted phenyl ring binds with a hydrophobic pocket of the enzyme formed by some nonpolar amino acid residues, overview; Plasmodium falciparum [Ojha 2010]
- drug screening and identification of a series of N-alkyl-5-(1H-benzimidazol-1-yl)thiophene-2-carboxamides with low nanomolar in vitro potency against DHODH, selective for the parasite enzymes over human DHODH, tolerability in the mouse, overview; Plasmodium berghei, Plasmodium vivax [Booker 2010]
- drug screening and identifictaion of a series of N-alkyl-5-(1H-benzimidazol-1-yl)thiophene-2-carboxamides with low nanomolarin vitro potency against DHODH, selective for the parasite enzymes over human DHODH, tolerability in the mouse, overview; Plasmodium falciparum [Booker 2010]
- identification of a metabolically stable triazolopyrimidine-based dihydroorotate dehydrogenase inhibitor with antimalarial activity in mice, overview; Plasmodium falciparum [Gujjar 2009]
- kinetics of inhibition; Homo sapiens, Rattus norvegicus [Knecht 2000]
- not inhibitory: brequinar, atovaquone, N-(3,5-difluoro-4-(trifluoromethyl)phenyl)-5-methyl-[1,2,4]triazolo[1,5-a]pyrimidin-7-amine; Toxoplasma gondii [Hortua Triana 2012]
- not: bathophenathroline, sulfonate, ethylendiaminetetraacetate, cyanide, azide; Rattus norvegicus [Forman 1978]
- screening for potent inhibitors of PfDHODH and effect on the human enzyme, overview. The compiunds show strong selectivity for the malarial enzyme over that from the human host, inhibition mechanism, overview; Homo sapiens [Phillips 2010]
- screening for potent inhibitors of PfDHODH that show strong selectivity for the malarial enzyme over that from the human host. Lead optimization of a triazolopyrimidine-based series, inhibition mechanism, overview; Plasmodium falciparum [Phillips 2010]
- synthesis of a series of 2-substituted quinoline-4-carboxylic acids by Doebner reaction starting from freely available protocatechuic aldehyde and vanillin precursors. Human dihydroorotate dehydrogenase (hDHODH) is recognised as a clear molecular target for these heterocycles. All compounds are also tested for their antiproliferative potential against three cancer cells (MCF-7, A549, A375) and one normal cell line (HaCaT) to evaluate the selective cytotoxicity, overview. IC50 for cytotoxicity in in vivo assays. Molecular docking studies; Homo sapiens [Petrovic 2020]
- two potential residues, T63 and Y356, suitable for H-bonding interactions, are identified in the brequinar-binding pocket, design, synthesis, and biological evaluation of 4-quinoline carboxylic acids as inhibitors of dihydroorotate dehydrogenase, overview. Cytotoxicity and bioavalability assays using HCT-116 and MIA PaCa-2 canvcer cells; Homo sapiens [Madak 2018]
- (1-(5-cyclopropylpyrimidin-2-yl)-3-isopropoxy-5-methyl-1H-pyrazol-4-yl)(phenyl)methanol; Homo sapiens [Munier-Lehmann 2015]
- (2,3-difluoro-phenyl)-(5-methyl-[1,2,4]triazolo[1,5-a]pyrimidin-7-yl)-amine; Plasmodium falciparum [Gujjar 2009]
- (2,5-difluoro-phenyl)-(5-methyl-[1,2,4]triazolo[1,5-a]pyrimidin-7-yl)-amine; Plasmodium falciparum [Gujjar 2009]
- (2,6-difluoro-phenyl)-(5-methyl-[1,2,4]triazolo[1,5-a]pyrimidin-7-yl)-amine; Plasmodium falciparum [Gujjar 2009]
- (2-chloro-phenyl)-(5-methyl-[1,2,4]triazolo[1,5-a]pyrimidin-7-yl)-amine; Plasmodium falciparum [Gujjar 2009]
- (2-fluoro-4-methyl-phenyl)-(5-methyl-[1,2,4]triazolo[1,5-a]pyrimidin-7-yl)-amine; Plasmodium falciparum [Gujjar 2009]
- (2E)-2-cyano-3-hydroxy-N-[4-(trifluoromethyl)phenyl]but-2-enamide (50% inhibition at 0.000435 mM); Homo sapiens [Leban 2004]
- (2E)-2-cyano-N-(2',3-dichloro[1,1'-biphenyl]-4-yl)-3-hydroxybut-2-enamide; Plasmodium falciparum [Stocks 2014]
- (2E)-N-(3-chloro-2'-methoxy[1,1'-biphenyl]-4-yl)-2-cyano-3-hydroxybut-2-enamide; Plasmodium falciparum [Stocks 2014]
- (2E)-N-[2'-chloro-3-(trifluoromethyl)[1,1'-biphenyl]-4-yl]-2-cyano-3-hydroxybut-2-enamide; Plasmodium falciparum [Stocks 2014]
- (2Z)-2-cyano-3-cyclopropyl-3-hydroxy-N-[4-(trifluoromethyl)phenyl]prop-2-enamide (inhibitor based on the active metabolite of the anti-inflammatory drug leflunomide. Comparison of inhibitory effect and binding to human and Plasmodium falciparum enzyme); Homo sapiens, Plasmodium falciparum [Davies 2009]
- (2Z)-2-cyano-N-(2',3-dichlorobiphenyl-4-yl)-3-hydroxybut-2-enamide (inhibitor based on the active metabolite of the anti-inflammatory drug leflunomide. Comparison of inhibitory effect and binding to human and Plasmodium falciparum enzyme); Homo sapiens, Plasmodium falciparum [Davies 2009]
- (2Z)-2-cyano-N-(2,2'-dichlorobiphenyl-4-yl)-3-hydroxybut-2-enamide (inhibitor based on the active metabolite of the anti-inflammatory drug leflunomide. Comparison of inhibitory effect and binding to human and Plasmodium falciparum enzyme); Homo sapiens, Plasmodium falciparum [Davies 2009]
- (2Z)-2-cyano-N-(2,3'-dichlorobiphenyl-4-yl)-3-hydroxybut-2-enamide (inhibitor based on the active metabolite of the anti-inflammatory drug leflunomide. Comparison of inhibitory effect and binding to human and Plasmodium falciparum enzyme); Homo sapiens, Plasmodium falciparum [Davies 2009]
- (2Z)-2-cyano-N-(3'-ethoxybiphenyl-4-yl)-3-hydroxybut-2-enamide (inhibitor based on the active metabolite of the anti-inflammatory drug leflunomide. Comparison of inhibitory effect and binding to human and Plasmodium falciparum enzyme); Homo sapiens, Plasmodium falciparum [Davies 2009]
- (2Z)-N-(2'-chlorobiphenyl-4-yl)-2-cyano-3-hydroxybut-2-enamide (inhibitor based on the active metabolite of the anti-inflammatory drug leflunomide. Comparison of inhibitory effect and binding to human and Plasmodium falciparum enzyme); Homo sapiens, Plasmodium falciparum [Davies 2009]
- (2Z)-N-(3-chloro-2'-methoxybiphenyl-4-yl)-2-cyano-3-hydroxybut-2-enamide (inhibitor based on the active metabolite of the anti-inflammatory drug leflunomide. Comparison of inhibitory effect and binding to human and Plasmodium falciparum enzyme); Homo sapiens, Plasmodium falciparum [Davies 2009]
- (2Z)-N-(biphenyl-4-yl)-2-cyano-3-hydroxybut-2-enamide (inhibitor based on the active metabolite of the anti-inflammatory drug leflunomide. Comparison of inhibitory effect and binding to human and Plasmodium falciparum enzyme); Homo sapiens, Plasmodium falciparum [Davies 2009]
- (2Z)-N-[2'-chloro-3-(trifluoromethyl)biphenyl-4-yl]-2-cyano-3-hydroxybut-2-enamide (inhibitor based on the active metabolite of the anti-inflammatory drug leflunomide. Comparison of inhibitory effect and binding to human and Plasmodium falciparum enzyme); Homo sapiens, Plasmodium falciparum [Davies 2009]
- (3,4-difluoro-phenyl)-(5-methyl-[1,2,4]triazolo[1,5-a]pyrimidin-7-yl)-amine; Plasmodium falciparum [Gujjar 2009]
- (3,4-dimethyl-phenyl)-(5-methyl-[1,2,4]triazolo[1,5-a]pyrimidin-7-yl)-amine; Plasmodium falciparum [Gujjar 2009]
- (3,5-bis-trifluoromethyl-phenyl)-(5-methyl-[1,2,4]triazolo[1,5-a]pyrimidin-7-yl)-amine; Plasmodium falciparum [Gujjar 2009]
- (3,5-difluoro-phenyl)-(5-methyl-[1,2,4]triazolo[1,5-a]pyrimidin-7-yl)-amine; Plasmodium falciparum [Gujjar 2009]
- (3-chloro-phenyl)-(5-methyl-[1,2,4]triazolo[1,5-a]pyrimidin-7-yl)-amine; Plasmodium falciparum [Gujjar 2009]
- (3-fluoro-4-methyl-phenyl)-(5-methyl-[1,2,4]triazolo[1,5-a]pyrimidin-7-yl)-amine; Plasmodium falciparum [Gujjar 2009]
- (3-fluoro-4-trifluoromethyl-phenyl)-(5-methyl-[1,2,4]triazolo[1,5-a]pyrimidin-7-yl)-amine; Plasmodium falciparum [Gujjar 2009]
- (3-fluoro-phenyl)-(5-methyl-[1,2,4]triazolo[1,5-a]pyrimidin-7-yl)-amine; Plasmodium falciparum [Gujjar 2009]
- (4-benzyl-phenyl)-(5-methyl-[1,2,4]triazolo[1,5-a]pyrimidin-7-yl)-amine; Plasmodium falciparum [Gujjar 2009]
- (4-bromo-3-trifluoromethyl-phenyl)-(5-methyl-[1,2,4]triazolo[1,5-a]pyrimidin-7-yl)-amine; Plasmodium falciparum [Gujjar 2009]
- (4-bromo-phenyl)-(5-methyl-[1,2,4]triazolo[1,5-a]pyrimidin-7-yl)-amine; Plasmodium falciparum [Gujjar 2009]
- (4-chloro-3-trifluoromethyl-phenyl)-(5-methyl-[1,2,4]triazolo[1,5-a]pyrimidin-7-yl)-amine; Plasmodium falciparum [Gujjar 2009]
- (4-chloro-phenyl)-(5-methyl-[1,2,4]triazolo[1,5-a]pyrimidin-7-yl)-amine; Plasmodium falciparum [Gujjar 2009]
- (4-difluoromethoxy-phenyl)-(5-methyl-[1,2,4]triazolo[1,5-a]pyrimidin-7-yl)-amine; Plasmodium falciparum [Gujjar 2009]
- (4-fluoro-3-methyl-phenyl)-(5-methyl-[1,2,4]triazolo[1,5-a]pyrimidin-7-yl)-amine; Plasmodium falciparum [Gujjar 2009]
- (4-fluoro-phenyl)-(5-methyl-[1,2,4]triazolo[1,5-a]pyrimidin-7-yl)-amine; Plasmodium falciparum [Gujjar 2009]
- (4-methoxyphenyl)(5-methyl-[1,2,4]triazolo[1,5-a]pyrimidin-7-yl)-amine; Plasmodium falciparum [Gujjar 2009]
- (5-methyl-[1,2,4]triazolo[1,5-a]pyrimidin-7-yl)-(2,3,4,5,6-pentafluorophenyl)-amine; Plasmodium falciparum [Gujjar 2009]
- (5-methyl-[1,2,4]triazolo[1,5-a]pyrimidin-7-yl)-(2,3,4-trifluoro-phenyl)-amine; Plasmodium falciparum [Gujjar 2009]
- (5-methyl-[1,2,4]triazolo[1,5-a]pyrimidin-7-yl)-(2,3,5,6-tetrafluoro-phenyl)-amine; Plasmodium falciparum [Gujjar 2009]
- (5-methyl-[1,2,4]triazolo[1,5-a]pyrimidin-7-yl)-(2,4,5-trifluoro-phenyl)-amine; Plasmodium falciparum [Gujjar 2009]
- (5-methyl-[1,2,4]triazolo[1,5-a]pyrimidin-7-yl)-(2,4,6-trifluoro-phenyl)-amine; Plasmodium falciparum [Gujjar 2009]
- (5-methyl-[1,2,4]triazolo[1,5-a]pyrimidin-7-yl)-(2-trifluoromethyl-phenyl)-amine; Plasmodium falciparum [Gujjar 2009]
- (5-methyl-[1,2,4]triazolo[1,5-a]pyrimidin-7-yl)-(3-trifluoromethyl-phenyl)-amine; Plasmodium falciparum [Gujjar 2009]
- (5-methyl-[1,2,4]triazolo[1,5-a]pyrimidin-7-yl)-(4-methyl-3-trifluoromethylphenyl)-amine; Plasmodium falciparum [Gujjar 2009]
- (5-methyl-[1,2,4]triazolo[1,5-a]pyrimidin-7-yl)-(4-nitro-phenyl)-amine; Plasmodium falciparum [Gujjar 2009]
- (5-methyl-[1,2,4]triazolo[1,5-a]pyrimidin-7-yl)-(4-trifluoromethoxy-phenyl)-amine; Plasmodium falciparum [Gujjar 2009]
- (5-methyl-[1,2,4]triazolo[1,5-a]pyrimidin-7-yl)-(4-trifluoromethyl-phenyl)-amine (DSM74); Plasmodium falciparum [Gujjar 2009]
- (5-methyl-[1,2,4]triazolo[1,5-a]pyrimidin-7-yl)-m-tolyl-amine; Plasmodium falciparum [Gujjar 2009]
- (5-methyl-[1,2,4]triazolo[1,5-a]pyrimidin-7-yl)-naphthalen-2-yl-amine (DSM1, a potent triazolopyrimidine-based inhibitor of PfDHODH that shows greater than 4000fold selectivity for the malarial enzyme when compared to human DHODH); Plasmodium falciparum [Gujjar 2009]
- (5-methyl-[1,2,4]triazolo[1,5-a]pyrimidin-7-yl)-o-tolyl-amine; Plasmodium falciparum [Gujjar 2009]
- (5-methyl-[1,2,4]triazolo[1,5-a]pyrimidin-7-yl)-p-tolyl-amine; Plasmodium falciparum [Gujjar 2009]
- (R)-dihydroorotate; Bos taurus [Hines 1986]
- (S)-dihydroorotate; Toxoplasma gondii [Hegewald 2013]
- 1,10-phenanthroline; Rattus norvegicus [Forman 1978]
- 1,4-benzoquinone (3.9fold selectivity for Schistosoma mansoni over human enzyme); Homo sapiens, Schistosoma mansoni [Calil 2019]
- 1-(1-naphthyl)-3-[2-(trifluoromethyl)phenyl]urea (50% inhibition at 0.0004 mM, wild type, 0.00034 mM, mutant R265A, above 0.2, mutant H185A); Plasmodium falciparum [Baldwin 2005]
- 1-(2-((3,4-dimethylphenyl)amino)-4-methylthiazol-5-yl)-ethanone; Homo sapiens [Zhu 2015]
- 1-(2-((3-chloro-4-methylphenyl)amino)-4-methylthiazol-5-yl)ethanone; Homo sapiens [Zhu 2015]
- 1-(2-((3-fluoro-4-methylphenyl)amino)-4-methylthiazol-5-yl)ethanone; Homo sapiens [Zhu 2015]
- 1-(2-((4-(tert-butyl)phenyl)amino)-4-methylthiazol-5-yl)-ethanone; Homo sapiens [Zhu 2015]
- 1-(2-((4-bromo-3-(trifluoromethyl)phenyl)amino)-4-methylthiazol-5-yl)ethanone; Homo sapiens [Zhu 2015]
- 1-(2-((4-bromophenyl)amino)-4-methylthiazol-5-yl)-ethanone; Homo sapiens [Zhu 2015]
- 1-(2-((4-chloro-3-(trifluoromethyl)phenyl)amino)-4-methylthiazol-5-yl)ethanone; Homo sapiens [Zhu 2015]
- 1-(2-(anthracen-2-ylamino)-4-methylthiazol-5-yl)ethan-1-one; Homo sapiens [Zhu 2015]
- 1-(2-methoxyphenyl)-3-(1-naphthyl)urea (50% inhibition at 0.00023 mM, wild type, 0.00024 mM, mutant R265A, 0.140, mutant H185A); Plasmodium falciparum [Baldwin 2005]
- 1-(2-methoxyphenyl)-3-naphthalen-1-ylurea; Homo sapiens, Plasmodium falciparum [Phillips 2010]
- 1-(4-chlorophenyl)-3-quinolin-8-ylurea (50% inhibition at 0.00078 mM, wild type, 0.002 mM, mutant R265A, above 0.4, mutant H185A); Plasmodium falciparum [Baldwin 2005]
- 1-(4-methyl-2-(naphthalen-2-ylamino)thiazol-5-yl)ethan-1-one; Homo sapiens [Zhu 2015]
- 1-(4-methyl-2-(phenylamino)thiazol-5-yl)ethanone; Homo sapiens [Zhu 2015]
- 1-hydroxy-2-dodecyl-4(1)quinolone (competitive with regard to decylubiquinone, uncompetitive with regard to dihydroorotate); Toxoplasma gondii [Hegewald 2013]
- 10-phenyl-3,4-dihydro-2H,6H-pyrimido[1,2-c][1,3]benzothiazin-6-imine (IC50 value for human enzyme above 0.0045 mM); Plasmodium falciparum [Hartuti 2021]
- 2,8-dimethyl-N-[4-(trifluoromethyl)phenyl]pyrrolo[1,2-a]pyrimidin-4-amine; Plasmodium falciparum [Stocks 2014]
- 2-(1,1-difluoroethyl)-5-methyl-N-[4-(pentafluoro-lambda6-sulfanyl)phenyl][1,2,4]triazolo[1,5-a]pyrimidin-7-amine (i.e. DSM265); Homo sapiens, Schistosoma mansoni [Nonato 2019]
- 2-(2'-fluoro-[1,1'-biphenyl]-4-yl)-3-methyl-6-(trifluoromethyl)-1,7-naphthyridine-4-carboxylic acid; Homo sapiens [Madak 2018]
- 2-(2'-methoxy-[1,1'-biphenyl]-4-yl)quinoline-4-carboxylic acid; Homo sapiens [Madak 2018]
- 2-(2,3-bis(benzyloxy)phenyl)quinoline-4-carboxylic acid; Homo sapiens [Petrovic 2020]
- 2-(2,3-dichloroanilino)-3-hydroxynaphthalene-1,4-dione (6.5fold selectivity for Schistosoma mansoni over human enzyme); Homo sapiens, Schistosoma mansoni [Calil 2019]
- 2-(2,4-bis(benzyloxy)phenyl)quinoline-4-carboxylic acid; Homo sapiens [Petrovic 2020]
- 2-(2,4-dimethoxyphenyl)quinoline-4-carboxylic acid; Homo sapiens [Petrovic 2020]
- 2-(2,6-dimethylanilino)-3-hydroxynaphthalene-1,4-dione; Homo sapiens, Schistosoma mansoni [Calil 2019]
- 2-(2-chloroanilino)-3-hydroxynaphthalene-1,4-dione (10.4fold selectivity for Schistosoma mansoni over human enzyme); Homo sapiens, Schistosoma mansoni [Calil 2019]
- 2-(3,4-bis(benzyloxy)phenyl)quinoline-4-carboxylic acid; Homo sapiens [Petrovic 2020]
- 2-(3,4-dibutoxyphenyl)quinoline-4-carboxylic acid; Homo sapiens [Petrovic 2020]
- 2-(3,4-dihydroxyphenyl)quinoline-4-carboxylic acid; Homo sapiens [Petrovic 2020]
- 2-(3,4-diisobutoxyphenyl)quinoline-4-carboxylic acid; Homo sapiens [Petrovic 2020]
- 2-(3,4-dimethoxyphenyl)quinoline-4-carboxylic acid; Homo sapiens [Petrovic 2020]
- 2-(3,4-dipropoxyphenyl)quinoline-4-carboxylic acid; Homo sapiens [Petrovic 2020]
- 2-(3-chloroanilino)-3-hydroxynaphthalene-1,4-dione (7fold selectivity for Schistosoma mansoni over human enzyme); Homo sapiens, Schistosoma mansoni [Calil 2019]
- 2-(3-ethoxy-4-(2-fluorophenoxy)-5-methyl-1H-pyrazol-1-yl)-5-ethylpyrimidine; Homo sapiens [Munier-Lehmann 2015]
- 2-(3-ethoxy-5-methyl-4-(2-(trifluoromethyl)phenoxy)-1H-pyrazol-1-yl)-5-ethylpyrimidine; Homo sapiens [Munier-Lehmann 2015]
- 2-(3-ethoxy-5-methyl-4-(3-(trifluoromethyl)phenoxy)-1H-pyrazol-1-yl)-5-ethylpyrimidine; Homo sapiens [Munier-Lehmann 2015]
- 2-(3-ethoxy-5-methyl-4-(4-(trifluoromethyl)phenoxy)-1H-pyrazol-1-yl)-5-ethylpyrimidine; Homo sapiens [Munier-Lehmann 2015]
- 2-(3-ethoxy-5-methyl-4-phenoxy-1H-pyrazol-1-yl)-5-ethylpyrimidine; Homo sapiens [Munier-Lehmann 2015]
- 2-(3-methoxy-4-propoxyphenyl)quinoline-4-carboxylic acid; Homo sapiens [Petrovic 2020]
- 2-(4'-tert-butyl-2-chloro-biphenyl-4-ylcarbamoyl)-cyclopent-1-enecarboxylic acid (50% inhibition at 0.000080 mM); Homo sapiens [Leban 2004]
- 2-(4-(1H-imidazol-1-yl)phenyl)quinoline-4-carboxylic acid; Homo sapiens [Madak 2018]
- 2-(4-(2,3-dichlorophenoxy)-3-ethoxy-5-methyl-1H-pyrazol-1-yl)-5-ethylpyrimidine; Homo sapiens [Munier-Lehmann 2015]
- 2-(4-(2,3-difluorophenoxy)-3-isopropoxy-5-methyl-1H-pyrazol-1-yl)-5-ethylpyrimidine; Homo sapiens [Munier-Lehmann 2015]
- 2-(4-(2,4-difluorophenoxy)-3-isopropoxy-5-methyl-1H-pyrazol-1-yl)-5-ethylpyrimidine; Homo sapiens [Munier-Lehmann 2015]
- 2-(4-(2,5-dichlorophenoxy)-3-ethoxy-5-methyl-1H-pyrazol-1-yl)-5-ethylpyrimidine; Homo sapiens [Munier-Lehmann 2015]
- 2-(4-(2,5-difluorophenoxy)-3-isopropoxy-5-methyl-1H-pyrazol-1-yl)-5-ethylpyrimidine; Homo sapiens [Munier-Lehmann 2015]
- 2-(4-(2,6-difluorophenoxy)-3-isopropoxy-5-methyl-1H-pyrazol-1-yl)-5-ethylpyrimidin-4-ol; Homo sapiens [Munier-Lehmann 2015]
- 2-(4-(2,6-difluorophenoxy)-3-isopropoxy-5-methyl-1H-pyrazol-1-yl)-5-ethylpyrimidine; Homo sapiens [Munier-Lehmann 2015]
- 2-(4-(2,6-difluorophenoxy)-3-isopropoxy-5-methyl-1H-pyrazol-1-yl)-5-fluoropyrimidine; Homo sapiens [Munier-Lehmann 2015]
- 2-(4-(2,6-difluorophenoxy)-3-isopropoxy-5-methyl-1H-pyrazol-1-yl)-5-methoxypyrimidine; Homo sapiens [Munier-Lehmann 2015]
- 2-(4-(2,6-difluorophenoxy)-3-isopropoxy-5-methyl-1H-pyrazol-1-yl)-5-methylpyrimidin-4-ol; Homo sapiens [Munier-Lehmann 2015]
- 2-(4-(2,6-difluorophenoxy)-3-isopropoxy-5-methyl-1H-pyrazol-1-yl)-5-propylpyrimidin-4-ol; Homo sapiens [Munier-Lehmann 2015]
- 2-(4-(2,6-difluorophenoxy)-3-isopropoxy-5-methyl-1H-pyrazol-1-yl)-5-propylpyrimidine; Homo sapiens [Munier-Lehmann 2015]
- 2-(4-(2,6-difluorophenoxy)-3-isopropoxy-5-methyl-1H-pyrazol-1-yl)-pyrimidine; Homo sapiens [Munier-Lehmann 2015]
- 2-(4-(2,6-difluorophenoxy)-3-isopropoxy-5-methyl-1H-pyrazol-1-yl)pyrimidin-4-ol; Homo sapiens [Munier-Lehmann 2015]
- 2-(4-(2-(trifluoromethyl)pyridin-3-yl)phenyl)quinoline-4-carboxylic acid; Homo sapiens [Madak 2018]
- 2-(4-(2-bromophenoxy)-3-ethoxy-5-methyl-1H-pyrazol-1-yl)-5-ethylpyrimidine; Homo sapiens [Munier-Lehmann 2015]
- 2-(4-(2-chloro-6-methylpyridin-3-yl)phenyl)-3-methyl-1,7-naphthyridine-4-carboxylic acid; Homo sapiens [Madak 2018]
- 2-(4-(2-chloro-6-methylpyridin-3-yl)phenyl)-3-methylquinoline-4-carboxylic acid; Homo sapiens [Madak 2018]
- 2-(4-(2-chloro-6-methylpyridin-3-yl)phenyl)-6-fluoro-3-methylquinoline-4-carboxylic acid; Homo sapiens [Madak 2018]
- 2-(4-(2-chloro-6-methylpyridin-3-yl)phenyl)quinoline-4-carboxylic acid; Homo sapiens [Madak 2018]
- 2-(4-(2-chlorophenoxy)-3-ethoxy-5-methyl-1H-pyrazol-1-yl)-5-ethylpyrimidine; Homo sapiens [Munier-Lehmann 2015]
- 2-(4-(2-chloropyridin-3-yl)phenyl)-3,6-dimethylquinoline-4-carboxylic acid; Homo sapiens [Madak 2018]

Enzyme: EC 1.3.5.2: dihydroorotate dehydrogenase (quinone).

References:
[Rowland 2000] Rowland, P.; Norager, S.; Jensen, K.F.; Larsen, S. Crystallization and preliminary x-ray studies of membrane-associated Escherichia coli dihydroorotate dehydrogenase (2000), Acta Crystallogr. Sect. D, 56, 659-661.
[Bjoernberg 1999] Bjoernberg, O.; Gruener, A.C.; Roepstorff, P.; Jensen, K.F. The activity of Escherichia coli dihydroorotate dehydrogenase is dependent on a conserved loop identified by sequence homology, mutagenesis, and limited proteolysis (1999), Biochemistry, 38, 2899-2908.
[Palfey 2001] Palfey, B.A.; Bjoernberg, O.; Jensen, K.F. Insight into the chemistry of flavin reduction and oxidation in Escherichia coli dihydroorotate dehydrogenase obtained by rapid reaction studies (2001), Biochemistry, 40, 4381-4390.
[Liu 2000] Liu, S.; Neidhardt, E.A.; Grossman, T.H.; Ocain, T.; Clardy, J. Structures of human dihydroorotate dehydrogenase in complex with antiproliferative agents (2000), Structure, 8, 25-33.
[Davis 1997] Davis, J.P.; Copeland, R.A. Histidine to alanine mutants of human dihydroorotate dehydrogenase. Identification of a brequinar-resistant mutant enzyme (1997), Biochem. Pharmacol., 54, 459-465.
[Copeland 1995] Copeland, R.A.; Davis, J.P.; Dowling, R.L.; Lombardo, D.; Murphy, K.B.; Patterson, T.A. Recombinant human dihydroorotate dehydrogenase: expression, purification, and characterization of a catalytically functional truncated enzyme (1995), Arch. Biochem. Biophys., 323, 79-86.
[Ullrich 2001] Ullrich, A.; Knecht, W.; Fries, M.; Loffler, M. Recombinant expression of N-terminal truncated mutants of the membrane bound mouse, rat and human flavoenzyme dihydroorotate dehydrogenase. A versatile tool to rate inhibitor effects? (2001), Eur. J. Biochem., 268, 1861-1868.
[Bader 1998] Bader, B.; Knecht, W.; Fries, M.; Loffler, M. Expression, purification, and characterization of histidine-tagged rat and human flavoenzyme dihydroorotate dehydrogenase (1998), Protein Expr. Purif., 13, 414-422.
[Krungkrai 1995] Krungkrai, J. Purification, characterization and localization of mitochondrial dihydroorotate dehydrogenase in Plasmodium falciparum, human malaria parasite (1995), Biochim. Biophys. Acta, 1243, 351-360.
[Marcinkeviciene 2000] Marcinkeviciene, J.; Jiang, W.; Locke, G.; Kopcho, L.M.; Rogers, M.J.; Copeland, R.A. A second dihydroorotate dehydrogenase (Type A) of the human pathogen Enterococcus faecalis: expression, purification, and steady-state kinetic mechanism (2000), Arch. Biochem. Biophys., 377, 178-186.
[Forman 1978] Forman, H.J.; Kennedy, J. Mammalian dihydroorotate dehydrogenase: physical and catalytic properties of the primary enzyme (1978), Arch. Biochem. Biophys., 191, 23-31.
[Miller 1978] Miller, R.W. Dihydroorotate dehydrogenase (Neurospora) (1978), Methods Enzymol., 51, 63-69.
[Hines 1986] Hines, V.; Keys, L.D.; Johnston, M. Purification and properties of the bovine liver mitochondrial dihydroorotate dehydrogenase [published erratum appears in J Biol Chem 1987 Nov 5;262(31):15322] (1986), J. Biol. Chem., 261, 11386-11392.
[Hines 1989] Hines, V.; Johnston, M. Analysis of the kinetic mechanism of the bovine liver mitochondrial dihydroorotate dehydrogenase (1989), Biochemistry, 28, 1222-1226.
[Karibian 1978] Karibian, D. Dihydroorotate dehydrogenase (Escherichia coli) (1978), Methods Enzymol., 51, 58-63.
[Knecht 1996] Knecht, W.; Bergjohann, U.; Gonski, S.; Kirschbaum, B.; Loffler, M. Functional expression of a fragment of human dihydroorotate dehydrogenase by means of the baculovirus expression vector system, and kinetic investigation of the purified recombinant enzyme (1996), Eur. J. Biochem., 240, 292-301.
[Knecht 1997] Knecht, w.; Altekruse, D.; Rotgeri, A.; Gonski, S.; Loffler, M. Rat dihydroorotate dehydrogenase: isolation of the recombinant enzyme from mitochondria of insect cells (1997), Protein Expr. Purif., 10, 89-99.
[Knecht 2000] Knecht, W.; Henseling, J.; Loffler, M. Kinetics of inhibition of human and rat dihydroorotate dehydrogenase by atovaquone, lawsone derivatives, brequinar sodium and polyporic acid (2000), Chem. Biol. Interact., 124, 61-76.
[Leban 2004] Leban, J.; Saeb, W.; Garcia, G.; Baumgartner, R.; Kramer, B. Discovery of a novel series of DHODH inhibitors by a docking procedure and QSAR refinement (2004), Bioorg. Med. Chem. Lett., 14, 55-58.
[Ullrich 2002] Ullrich, A.; Knecht, W.; Piskur, J.; Loffler, M. Plant dihydroorotate dehydrogenase differs significantly in substrate specificity and inhibition from the animal enzymes (2002), FEBS Lett., 529, 346-350.
[Loffler 2002] Loffler, M.; Knecht, W.; Rawls, J.; Ullrich, A.; Dietz, C. Drosophila melanogaster dihydroorotate dehydrogenase: the N-terminus is important for biological function in vivo but not for catalytic properties in vitro (2002), Insect Biochem. Mol. Biol., 32, 1159-1169.
[Shi 2004] Shi, J.; Palfey, B.A.; Dertouzos, J.; Jensen, K.F.; Gafni, A.; Steel, D. Multiple states of the Tyr318Leu mutant of dihydroorotate dehydrogenase revealed by single-molecule kinetics (2004), J. Am. Chem. Soc., 126, 6914-6922.
[Baldwin 2002] Baldwin, J.; Farajallah, A.M.; Malmquist, N.A.; Rathod, P.K.; Phillips, M.A. Malarial dihydroorotate dehydrogenase. Substrate and inhibitor specificity (2002), J. Biol. Chem., 277, 41827-41834.
[Baldwin 2005] Baldwin, J.; Michnoff, C.H.; Malmquist, N.A.; White, J.; Roth, M.G.; Rathod, P.K.; Phillips, M.A. High-throughput screening for potent and selective inhibitors of Plasmodium falciparum dihydroorotate dehydrogenase (2005), J. Biol. Chem., 280, 21847-21853.
[Takashima 2002] Takashima, E.; Inaoka, D.K.; Osanai, A.; Nara, T.; Odaka, M.; Aoki, T.; Inaka, K.; Harada, S.; Kita, K. Characterization of the dihydroorotate dehydrogenase as a soluble fumarate reductase in Trypanosoma cruzi (2002), Mol. Biochem. Parasitol., 122, 189-200.
[Fagan 2006] Fagan, R.L.; Nelson, M.N.; Pagano, P.M.; Palfey, B.A. Mechanism of flavin reduction in class 2 dihydroorotate dehydrogenases (2006), Biochemistry, 45, 14926-14932.
[Zameitat 2006] Zameitat, E.; Gojkovic, Z.; Knecht, W.; Piskur, J.; Loeffler, M. Biochemical characterization of recombinant dihydroorotate dehydrogenase from the opportunistic pathogenic yeast Candida albicans (2006), FEBS J., 273, 3183-3191.
[Baumgartner 2006] Baumgartner, R.; Walloschek, M.; Kralik, M.; Gotschlich, A.; Tasler, S.; Mies, J.; Leban, J. Dual binding mode of a novel series of DHODH inhibitors (2006), J. Med. Chem., 49, 1239-1247.
[Heikkilä 2007] Heikkilä, T.; Ramsey, C.; Davies, M.; Galtier, C.; Stead, A.M.W.; Johnson, A.P.; Fishwick, C.W.G.; Boa, A.N.; McConkey, G.A. Design and synthesis of potent inhibitors of the malaria parasite dihydroorotate dehydrogenase (2007), J. Med. Chem., 50, 186-191.
[Small 2006] Small, Y.A.; Guallar, V.; Soudackov, A.V.; Hammes-Schiffer, S. Hydrogen bonding pathways in human dihydroorotate dehydrogenase (2006), J. Phys. Chem. B, 110, 19704-19710.
[Malmquist 2008] Malmquist, N.A.; Gujjar, R.; Rathod, P.K.; Phillips, M.A. Analysis of flavin oxidation and electron-transfer inhibition in Plasmodium falciparum dihydroorotate dehydrogenase (2008), Biochemistry, 47, 2466-2475.
[Fagan 2009] Fagan, R.L.; Palfey, B.A. Roles in binding and chemistry for conserved active site residues in the class 2 dihydroorotate dehydrogenase from Escherichia coli (2009), Biochemistry, 48, 7169-7178.
[Davies 2009] Davies, M.; Heikkila, T.; McConkey, G.; Fishwick, C.; Parsons, M.; Johnson, A. Structure-based design, synthesis, and characterization of inhibitors of human and Plasmodium falciparum dihydroorotate dehydrogenases (2009), J. Med. Chem., 52, 2683-2693.
[Ojha 2010] Ojha, P.K.; Roy, K. Chemometric modeling, docking and in silico design of triazolopyrimidine-based dihydroorotate dehydrogenase inhibitors as antimalarials (2010), Eur. J. Med. Chem., 45, 4645-4656.
[Hail 2010] Hail, N.; Chen, P.; Kepa, J.J.; Bushman, L.R.; Shearn, C. Dihydroorotate dehydrogenase is required for N-(4-hydroxyphenyl)retinamide-induced reactive oxygen species production and apoptosis (2010), Free Radic. Biol. Med., 49, 109-116.
[Phillips 2010] Phillips, M.A.; Rathod, P.K. Plasmodium dihydroorotate dehydrogenase: a promising target for novel anti-malarial chemotherapy (2010), Infect. Disord. Drug Targets, 10, 226-239.
[Booker 2010] Booker, M.L.; Bastos, C.M.; Kramer, M.L.; Barker, R.H.; Skerlj, R.; Sidhu, A.B.; Deng, X.; Celatka, C.; Cortese, J.F.; Guerrero Bravo, J.E.; Crespo Llado, K.N.; Serrano, A.E.; Angulo-Barturen, I.; Jimenez-Diaz, M.B.; Viera, S.; Garuti, H.; Wittlin, S.; Papastogiannidis, P.; Lin, J.W.; Janse, C.J.; Khan, S.M. Novel inhibitors of Plasmodium falciparum dihydroorotate dehydrogenase with anti-malarial activity in the mouse model (2010), J. Biol. Chem., 285, 33054-33064.
[Gujjar 2009] Gujjar, R.; Marwaha, A.; El Mazouni, F.; White, J.; White, K.L.; Creason, S.; Shackleford, D.M.; Baldwin, J.; Charman, W.N.; Buckner, F.S.; Charman, S.; Rathod, P.K.; Phillips, M.A. Identification of a metabolically stable triazolopyrimidine-based dihydroorotate dehydrogenase inhibitor with antimalarial activity in mice (2009), J. Med. Chem., 52, 1864-1872.
[Hortua Triana 2012] Hortua Triana, M.A.; Huynh, M.H.; Garavito, M.F.; Fox, B.A.; Bzik, D.J.; Carruthers, V.B.; Loeffler, M.; Zimmermann, B.H. Biochemical and molecular characterization of the pyrimidine biosynthetic enzyme dihydroorotate dehydrogenase from Toxoplasma gondii (2012), Mol. Biochem. Parasitol., 184, 71-81.
[Hegewald 2013] Hegewald, J.; Gross, U.; Bohne, W. Identification of dihydroorotate dehydrogenase as a relevant drug target for 1-hydroxyquinolones in Toxoplasma gondii (2013), Mol. Biochem. Parasitol., 190, 6-15.
[Zhu 2015] Zhu, J.; Han, L.; Diao, Y.; Ren, X.; Xu, M.; Xu, L.; Li, S.; Li, Q.; Dong, D.; Huang, J.; Liu, X.; Zhao, Z.; Wang, R.; Zhu, L.; Xu, Y.; Qian, X.; Li, H. Design, synthesis, X-ray crystallographic analysis, and biological evaluation of thiazole derivatives as potent and selective inhibitors of human dihydroorotate dehydrogenase (2015), J. Med. Chem., 58, 1123-1139.
[Munier-Lehmann 2015] Munier-Lehmann, H.; Lucas-Hourani, M.; Guillou, S.; Helynck, O.; Zanghi, G.; Noel, A.; Tangy, F.; Vidalain, P.O.; Janin, Y.L. Original 2-(3-alkoxy-1H-pyrazol-1-yl)pyrimidine derivatives as inhibitors of human dihydroorotate dehydrogenase (DHODH) (2015), J. Med. Chem., 58, 860-877.
[Stocks 2014] Stocks, P.A.; Barton, V.; Antoine, T.; Biagini, G.A.; Ward, S.A.; ONeill, P.M. Novel inhibitors of the Plasmodium falciparum electron transport chain (2014), Parasitology, 141, 50-65.
[Nonato 2019] Nonato, M.C.; de Padua, R.A.P.; David, J.S.; Reis, R.A.G.; Tomaleri, G.P.; DMuniz Pereira, H.; Calil, F.A. Structural basis for the design of selective inhibitors for Schistosoma mansoni dihydroorotate dehydrogenase (2019), Biochimie, 158, 180-190 .
[Petrovic 2020] Petrovic, M.; Roschger, C.; Chaudary, S.; Zierer, A.; Mladenovic, M.; Jakovljevic, K.; Markovic, V.; Botta, B.; Joksovic, M. Potent human dihydroorotate dehydrogenase inhibitory activity of new quinoline-4-carboxylic acids derived from phenolic aldehydes synthesis, cytotoxicity, lipophilicity and molecular docking studies (2020), Bioorg. Chem., 105, 104373 .
[Calil 2019] Calil, F.A.; David, J.S.; Chiappetta, E.R.C.; Fumagalli, F.; Mello, R.B.; Leite, F.H.A.; Castilho, M.S.; Emery, F.S.; Nonato, M.C. Ligand-based design, synthesis and biochemical evaluation of potent and selective inhibitors of Schistosoma mansoni dihydroorotate dehydrogenase (2019), Eur. J. Med. Chem., 167, 357-366 .
[Garavito 2019] Garavito, M.F.; Narvaez-Ortiz, H.Y.; Pulido, D.C.; Loeffler, M.; Judelson, H.S.; Restrepo, S.; Zimmermann, B.H. Phytophthora infestans dihydroorotate dehydrogenase is a potential target for chemical control - a comparison with the enzyme from Solanum tuberosum (2019), Front. Microbiol., 10, 1479 .
[Hartuti 2021] Hartuti, E.D.; Sakura, T.; Tagod, M.S.O.; Yoshida, E.; Wang, X.; Mochizuki, K.; Acharjee, R.; Matsuo, Y.; Tokumasu, F.; Mori, M.; Waluyo, D.; Shiomi, K.; Nozaki, T.; Hamano, S.; Shiba, T.; Kita, K.; Inaoka, D.K. Identification of 3,4-dihydro-2H,6H-pyrimido[1,2-c][1,3]benzothiazin-6-imine derivatives as novel selective inhibitors of Plasmodium falciparum dihydroorotate dehydrogenase (2021), Int. J. Mol. Sci., 22, 7236 .
[Madak 2018] Madak, J.; Cuthbertson, C.; Miyata, Y.; Tamura, S.; Petrunak, E.; Stuckey, J.; Han, Y.; He, M.; Sun, D.; Showalter, H.; Neamati, N. Design, synthesis, and biological evaluation of 4-quinoline carboxylic acids as inhibitors of dihydroorotate dehydrogenase (2018), J. Med. Chem., 61, 5162-5186 .